Pathway figure: "Cell Death and Survival, Cell Cycle, Cell-to-Cell Signaling and Interaction, Cellular Movement" Network
Paper: Bioinformatics Interpretation of Exome Sequencing: Blood Cancer. Jiwoong Kim, et al. Genomics Inform. 2013 Mar;11(1):24-33. PMC3630382, F10
Automatic matches of the figure's words to Homo sapiens gene names (unchecked): CACNB4, ALG10, ATRX, IDH2, UFSP2, CALM1, MATR3, KRT9, TSLIG3A, KRT3, MYH13, ANKRD18A, RPL26L1, MYH7B, AAR2, C19orf53, PHF6, ZNF317, PLBD2

Caption: "Cell Death and Survival, Cell Cycle, Cell-to-Cell Signaling and Interaction, Cellular Movement" Network. Data were analyzed through the use of Ingenity Pathway Analysis (IPA) (Ingenuity® Systems, http://www.ingenuity.com) [].
